Variant: RIPK1 mutation
KEGG variant 8737v1, Homo sapiens
Type: Loss of function
Gene: RIPK1  receptor interacting serine/threonine kinase 1

Variations:
- mutations; OmimVar: 603453

Networks:
- TNF signaling (nt06516)
- Necroptosis (nt06527)

Diseases:
- Disorders of innate immunity (H02525)

References:
- van Loo G and Bertrand MJM. Death by TNF: a road to inflammation. Nat Rev Immunol 1-15 (2022) doi:10.1038/s41577-022-00792-3
- Cuchet-Lourenco D et al. Biallelic RIPK1 mutations in humans cause severe immunodeficiency, arthritis, and intestinal inflammation. Science 361:810-813 (2018) doi:10.1126/science.aar2641
- Webster JD and Vucic D. The Balance of TNF Mediated Pathways Regulates Inflammatory Cell Death Signaling in Healthy and Diseased Tissues. Front Cell Dev Biol 8:365 (2020) doi:10.3389/fcell.2020.00365
- Tao P et al. A dominant autoinflammatory disease caused by non-cleavable variants of RIPK1. Nature 577:109-114 (2020) doi:10.1038/s41586-019-1830-y
